IL17B (Homo sapiens): relations recorded in Comparative Toxicogenomics Database

IL17B is affected by Aflatoxin B2 alpha [PMID 30157460]; benzo[a]pyrene [PMID 27901495]; cyclosporin A [PMID 25562108]; fulvestrant [PMID 31601247]; rotenone [PMID 29955902]; silicon dioxide [PMID 25895662]; sunitinib [PMID 31533062]; urethane [PMID 28818685].